Organism: Saccharomyces cerevisiae S288C
Source: YMDB

Proteins
Probable kynurenine--oxoglutarate transaminase BNA3 (BNA3, YJL060W, P47039); Probable alanine aminotransferase, mitochondrial (ALT1, YLR089C, P52893)

Metabolites
Oxoglutaric acid; L-Alanine; Pyruvic acid; L-Glutamic acid

Reactions of these enzymes among the pathway's metabolites
1. Pyruvic acid + L-Glutamic acid => Oxoglutaric acid + L-Alanine; enzyme: Probable kynurenine--oxoglutarate transaminase BNA3 (BNA3)
2. L-Alanine + Oxoglutaric acid <=> Pyruvic acid + L-Glutamic acid; enzyme: Probable alanine aminotransferase, mitochondrial (ALT1)

Pathway: L-alanine metabolism (PW002373)